Coenzyme A biosynthesis in Rhodopseudomonas palustris (strain HaA2)

Class: Cofactor biosynthesis

Sub-pathway: CoA from (R)-pantothenate
Step 1 of 5: Pantothenate kinase, gene coaA (RPB_0411), UniProt Q2J338, EC 2.7.1.33
  (R)-pantothenate + ATP = (R)-4'-phosphopantothenate + ADP + H(+) [RHEA:16373]
  Location: Cytoplasm
  Evidence for the pathway: by sequence model
Step 4 of 5: Phosphopantetheine adenylyltransferase, gene coaD (RPB_2874), UniProt Q2IW34, EC 2.7.7.3
  (R)-4'-phosphopantetheine + ATP + H(+) = 3'-dephospho-CoA + diphosphate [RHEA:19801]
  Cofactors: Mg(2+)
  Location: Cytoplasm
  Function: Reversibly transfers an adenylyl group from ATP to 4'-phosphopantetheine, yielding dephospho-CoA (dPCoA) and pyrophosphate.
  Evidence for the pathway: by sequence model
Step 5 of 5: Dephospho-CoA kinase, gene coaE (RPB_0397), UniProt Q2J352, EC 2.7.1.24
  3'-dephospho-CoA + ATP = ADP + CoA + H(+) [RHEA:18245]
  Location: Cytoplasm
  Evidence for the pathway: by sequence model
